ZNF697
Organism: Homo sapiens
Identifier: Q5TEC3
Protein name: Zinc finger protein 697

Regulation collected from pathway and interaction resources:
AR (Androgen receptor) regulates transcription of ZNF697 [HTRIdb; PMID 20610535]

Intercellular roles and location: intracellular